Aromatic Acid Breakdown in Escherichia coli W
Subsystem of iECW_1372, a genome-scale metabolic model of Escherichia coli W. It holds 16 reactions and 16 genes.

reaction | equation | compartment | EC | gene rule | PMID
4H3NALDD: Aldehyde dehydrogenase  4 hydroxy 3 nitrophenylacetaldehyde  NAD | 4 Hydroxy 3 Nitro Phenylacetaldehyde + H2O + NAD+ → 4 Hydroxy 3 Nitro Phenylacetic acid + 2 H+ + NADH | cytosol | - | yehY [ECW_m2332] | -
4H3NPACAM: 4 hydroxy 3 nitrophenylacetate amidase | 4 Hydroxy 3 Nitro Phenylacetic acid + H2O → 4-Hydroxyphenylacetate + Ammonium | cytosol | - | yehB [ECW_m2311] | -
3PHACTE: Phenylacetyl CoA thioesterase | 3 Hydroxyphenylacetyl CoA + H2O → 3 Hydroxyphenylacetic acid + CoA | cytosol | 3.1.2.23, 3.1.2.20 | yehL [ECW_m2320] | -
3HPAOX: HPA monooxygenase | 3 Hydroxyphenylacetic acid + H+ + NADH + O2 → 3-4-Dihydroxyphenylacetate + H2O + NAD+ | cytosol | 1.14.14.9, 1.14.13.3 | thiM [ECW_m2305] and thiD [ECW_m2304] | -
4PHACTE: Phenylacetyl CoA thioesterase | H2O + 4 Hydroxyphenylacetyl CoA → 4-Hydroxyphenylacetate + CoA | cytosol | 3.1.2.20 | yehL [ECW_m2320] | -
2PHACTE: Phenylacetyl CoA thioesterase | 2 Hydroxyphenylacetyl CoA + H2O → 2-Hydroxyphenylacetate + CoA | cytosol | - | yehL [ECW_m2320] | -
3PHACOAOR: Phenylacetyl CoA oxygenase/reductase | Hydrogen + O2 + Phenylacetyl-CoA → 2 3 Dihydroxy 2 3 dihydrophenylacetyl CoA | cytosol | - | (mlrA [ECW_m2328] and yehU [ECW_m2327] and yehT [ECW_m2326] and yehS [ECW_m2325] and yehR [ECW_m2324]) or (mlrA [ECW_m2328] and yehU [ECW_m2327] and yehT [ECW_m2326] and yehS [ECW_m2325]) | -
PACt1: Phenylacetic acid transport via outer membrane porin | Phenylacetic acid [extracellular space] ⇌ Phenylacetic acid [periplasm] | several | - | ariR [ECW_m1249] or ydgJ [ECW_m1790] or mak [ECW_m0464] | -
3NTYROXDApp: 3 Nitrotyramine oxygen oxidoreductase deaminating  flavin containing   periplasm | 3 Nitrotyramine + H2O + O2 → 4 Hydroxy 3 Nitro Phenylacetaldehyde + Hydrogen peroxide + Ammonium | periplasm | - | yehX [ECW_m2331] | -
OPETDC: OPET decarboxylase | 5-Carboxy-2-oxohept-3-enedioate → 2-Hydroxyhepta-2-4-dienedioate + CO2 | cytosol | - | gatZ [ECW_m2296] | -
34PHACTE: Phenylacetyl CoA thioesterase | 3 4 Dihydroxyphenylacetyl CoA + H2O → 3,4-Dihydroxyphenylacetaldehyde + CoA | cytosol | - | yehL [ECW_m2320] | -
34DHALDD: Aldehyde dehydrogenase  3 4 dihydroxyphenylacetaldehyde  NAD | 3,4-Dihydroxyphenylacetaldehyde + H2O + NAD+ → 3-4-Dihydroxyphenylacetate + 2 H+ + NADH | cytosol | 1.2.1.5, 1.2.1.29, 1.2.1.3 | yehY [ECW_m2332] | -
4HALDD: Aldehyde dehydrogenase  4 hydroxyphenylacetaldehyde  NAD | 4-Hydroxyphenylacetaldehyde + H2O + NAD+ → 4-Hydroxyphenylacetate + 2 H+ + NADH | cytosol | 1.2.1.53 | yehY [ECW_m2332] | -
3HOXPACt2pp: HPA permease | 3 Hydroxyphenylacetic acid [periplasm] + H+ [periplasm] → 3 Hydroxyphenylacetic acid [cytosol] + H+ [cytosol] | several | - | yegW [ECW_m2302] | -
35PHACTE: Phenylacetyl CoA thioesterase | 3 5 Dihydroxyphenylacetyl CoA + H2O → 3 5 Dihydroxyphenylacetic acid + CoA | cytosol | - | yehL [ECW_m2320] | -
PHACTE: Phenylacetyl CoA thioesterase | H2O + Phenylacetyl-CoA → CoA + Phenylacetic acid | cytosol | 3.1.2.23, 3.1.2.-, 3.1.2.20 | yehL [ECW_m2320] | -

Genes: yehY, yehL, yehB, mlrA, yehU, yehT, yehS, yehR, ariR, ydgJ, mak, thiM, thiD, yehX, gatZ, yegW